A KEGG ortholog group

[Functional classification]
  KEGG Orthology (KO) > Brite Hierarchies > Protein families: metabolism > Protein phosphatases and associated proteins
  KEGG Orthology (KO) > Brite Hierarchies > Protein families: genetic information processing > Ubiquitin system
  Protein phosphatases and associated proteins > Protein serine/threonine phosphatases > Phosphoprotein phosphatases (PPPs) > Protein phosphatase-1 > PP1-interacting proteins (PIPs)
  Ubiquitin system > Ubiquitin ligases (E3) > Multi subunit type E3 > Cul4 complex > Target recognizing subunit (DCAF)

Name of this ortholog: Trpc4-associated protein
KEGG ortholog K11796
Symbol: TRPC4AP

[Genes in model organisms]
  Homo sapiens (human): TRPC4AP
  Mus musculus (house mouse): Trpc4ap
  Rattus norvegicus (rat): Trpc4ap
  Danio rerio (zebrafish): trpc4apb, trpc4apa

[References]
  Choi SH et al. Myc protein is stabilized by suppression of a novel E3 ligase complex in cancer cells. Genes Dev 24:1236-41 (2010) doi:10.1101/gad.1920310
